Pathway figure: Cellular and molecular events of autophagy–lysosomal pathway
Paper: The autophagy–lysosomal system in subarachnoid haemorrhage. Haijian Wu, et al. J Cell Mol Med. 2016 Sep;20(9):1770-1778. PMC4988275, F1
Text mining of the figure suggests these Homo sapiens genes: MTOR, ATG13, ATG10, ATG3, ATG7, ATG5, ATG12

Caption: Overview of the cellular and molecular events of autophagy–lysosomal pathway. The autophagy–lysosomal process consists of a series of sequential steps: nucleation, elongation, maturation, docking, fusion and degradation. Several hetero‐oligomeric protein complexes that contain autophagy‐related (Atg) proteins play a critical role at different stages of autophagy–lysosomal process. Multiple signalling pathways, including mTOR dependent and independent, participate in the regulation of autophagy–lysosomal cascades in response to numerous environmental and cellular stimuli.
